Relations of Homo sapiens MAP3K8 in INOH, through Pathway Commons
These relations were computed from reaction records, so a cited paper may support only one of the underlying steps. Where INOH names a whole class, such as kinases, every member is listed, tested or not.

MAP3K8 changes the state of AKT1 [PMID 13678960, 15996891, 16303314]; AKT2 [PMID 13678960, 15996891, 16303314]; AKT3 [PMID 13678960, 15996891, 16303314].
MAP3K8 controls phosphorylation of AKT1 [PMID 15996891, 16303314]; AKT2 [PMID 15996891, 16303314]; AKT3 [PMID 15996891, 16303314].